# B1AQ85
Organism: Mus musculus

Receptors in cell-cell communication lists:
1. Aqp1 (Aquaporin-1): listed by OmniPath ligrecextra; PMID 16713569, 16189514
2. Catsper1 (Cation channel sperm-associated protein 1): listed by OmniPath ligrecextra; PMID 16713569, 16189514, 25416956, 32296183
3. Cldn2 (Claudin-2): listed by OmniPath ligrecextra; PMID 16713569, 16189514
4. Cntfr (Ciliary neurotrophic factor receptor subunit alpha): listed by OmniPath ligrecextra; PMID 16713569, 16189514
5. Dlk2 (Protein delta homolog 2): listed by OmniPath ligrecextra; PMID 16713569, 16189514
6. Lingo1 (Leucine-rich repeat and immunoglobulin-like domain-containing nogo receptor-interacting protein 1): listed by OmniPath ligrecextra; PMID 16713569, 16189514
7. Pdgfrb (Platelet-derived growth factor receptor beta): listed by OmniPath ligrecextra; PMID 16713569, 16189514
8. Plscr4 (Phospholipid scramblase 4): listed by OmniPath ligrecextra; PMID 16713569, 16189514